Regulon: CueR regulon
Organism: Proteus mirabilis HI4320
Source: RegPrecise 3
Regulator type: Transcription factor
Regulation mode: activator (repressor)
Size: 3 genes in 3 operons
Method: comparative genomics reconstruction; positions are relative to the first gene's start codon
Biological process: Copper resistance
Effector: Copper ion, (Cu+)
Regulator family: MerR
Regulator locus tag: PMI2172
Regulog: CueR - Enterobacteriales

Regulated operons:
Operon copA
  Site: ACCTTCCCCTTGCGGAAAGGT at -122 (score 6.2)
  copA (PMI2173): Copper-translocating P-type ATPase (EC 3.6.3.4)
Operon cueR
  Site: ACCTTTCCGCAAGGGGAAGGT at -33 (score 6.2)
  cueR (PMI2172): Copper-responsive transcriptional regulator, MerR family
Operon cueO
  Site: ACCTTCCAGTAAGGGGAGACT at -108 (score 5.6)
  cueO (PMI0159): Multicopper oxidase
